EC 2.5.1.23, sym-norspermidine synthase (SABIO-RK enzyme)
Other names: S-adenosylmethioninamine:propane-1,3-diamine 3-aminopropyltransferase
Class: Transferases > Transferring alkyl or aryl groups, other than methyl groups > Transferring alkyl or aryl groups, other than methyl groups

Reactions measured:
- 1,3-Diaminopropane + S-Adenosylmethioninamine <-> 5'-Deoxy-5'-(methylthio)adenosine + Bis(3-aminopropyl)amine